Reactions and enzymes of one metabolic pathway
- ornithine decarboxylase (EC 4.1.1.17) [Homo sapiens ODC1; Mus musculus Odc1; Saccharomyces cerevisiae S288C SPE1; Escherichia coli K-12 speC, speF]; lysine decarboxylase (EC 4.1.1.18) [Escherichia coli K-12 ldcC, cadA]; arginine decarboxylase (EC 4.1.1.19) [Escherichia coli K-12 adiA, speA; Arabidopsis thaliana ADC1, ADC2; Bacillus subtilis subsp. subtilis str. 168 speA]; adenosylmethionine decarboxylase (EC 4.1.1.50) [Homo sapiens AMD1; Mus musculus Amd1, Amd2; Saccharomyces cerevisiae S288C SPE2; Escherichia coli K-12 speD; Arabidopsis thaliana SAMDC1, SAMDC2, SAMDC3, SAMDC4; Bacillus subtilis subsp. subtilis str. 168 speH]; diaminobutyrate decarboxylase (EC 4.1.1.86); lysine/ornithine carboxy-lyase (EC 4.1.1.B12): L-lysine = cadaverine + CO2
   note: natural substrates
   ids: KEGG R00462; MetaCyc LYSDECARBOX-RXN; SABIO-RK 899; BRENDA BR6435
- no enzyme assigned: cadaverine + dioxygen + reduced two electron carrier = N-hydroxycadaverine + H2O + oxidized electron carrier + H+
   note: natural substrates, generic
   ids: MetaCyc RXN-10995
- no enzyme assigned: N-hydroxycadaverine + succinyl-CoA = N-hydroxy-N-succinylcadaverine + coenzyme A
   note: natural substrates
   ids: MetaCyc RXN-10996
- no enzyme assigned: N-hydroxy-N-succinylcadaverine + ATP = H+ + desferrioxamine G1 + AMP + diphosphate + H2O
   note: natural substrates
   ids: MetaCyc RXN-10997
-  (EC 6.3.3): desferrioxamine G1 + ATP = H+ + desferrioxamine E + AMP + diphosphate
   note: natural substrates
   ids: MetaCyc RXN-10998
Gene names in square brackets are Swiss-Prot proteins with that EC number.

Pathway: desferrioxamine E biosynthesis (MetaCyc pathway; reactions matched in BKMS-react)